L-proline biosynthesis in Streptomyces griseus subsp. griseus (strain JCM 4626 / CBS 651.72 / NBRC 13350 / KCC S-0626 / ISP 5235)

Class: Amino-acid biosynthesis

Sub-pathway: L-glutamate 5-semialdehyde from L-glutamate
Step 2 of 2: Gamma-glutamyl phosphate reductase, gene proA (SGR_4962), UniProt B1VXE5, EC 1.2.1.41
  L-glutamate 5-semialdehyde + phosphate + NADP(+) = L-glutamyl 5-phosphate + NADPH + H(+) [RHEA:19541]
  Location: Cytoplasm
  Function: Catalyzes the NADPH-dependent reduction of L-glutamate 5-phosphate into L-glutamate 5-semialdehyde and phosphate. The product spontaneously undergoes cyclization to form 1-pyrroline-5-carboxylate.
  Evidence for the pathway: by sequence model
